chorismate synthase (EMB1144, UniProt P57720)

Organism: Arabidopsis thaliana
Cofactors: FMNH2
EC: 4.2.3.5

Reactions catalysed
EPSP => Chorismate + Phosphate

Function
Chorismate synthase (CS) is an enzyme in the chloroplast that catalyzes the last of the seven steps in the shikimate pathway whereby 1,4-trans elimination of the phosphate group from 5-enolpyruvylshikimate-3-phosphate (EPSP) forms chorismate. It requires reduced flavin mononucleotide (FMNH2) as a cofactor (Wikipedia).